C8x-C8y:*-X:C8x+C8y-C8x+C8y; C8x-C8y:*-X:C8x+C8y-C8x+C8y
KEGG reaction class RC03039 (atom-type changes at the reaction centre, the different atoms and the matched atoms)

[Substrate-product pairs]
- L-Tyrosine / 3,5-Diiodo-L-tyrosine

[Reactions]
- L-Tyrosine + 2 NADP+ + 2 Iodide <=> 3,5-Diiodo-L-tyrosine + 2 NADPH (R10059)
